MNXR150841: fumitremorgin C,[reduced NADPH---hemoprotein reductase]:oxygen oxidoreductase (12alpha,13alpha-dihydroxyfumitremorgin C-forming)

Reaction: fumitremorgin C (MNXM1100354) + 2 [Reduced NADPH---hemoprotein reductase] (MNXM728239) + 2 O2 (MNXM735438) = 12alpha,13alpha-dihydroxyfumitremorgin C (MNXM1100355) + 2 [Oxidized NADPH---hemoprotein reductase] (MNXM729103) + 2 H2O (WATER)
Not balanced or not checked.
EC numbers: 1.14.14.119 (fumitremorgin C monooxygenase)

The same reaction in each source database:
- KEGG R10414 (fumitremorgin C,[reduced NADPH---hemoprotein reductase]:oxygen oxidoreductase (12alpha,13alpha-dihydroxyfumitremorgin C-forming)): Fumitremorgin C + 2 [Reduced NADPH---hemoprotein reductase] + 2 Oxygen <=> 12alpha,13alpha-Dihydroxyfumitremorgin C + 2 [Oxidized NADPH---hemoprotein reductase] + 2 H2O
